Organism: Homo sapiens
Source: UniProt tissue, tissue

Members (3):
CEACAM6, PKN1, PKN2

Category: Numerous tumor cell lines